Regulated entity: KATNA1
Type: protein
Organism: Homo sapiens
Identifier: O75449
Protein name: Katanin p60 ATPase-containing subunit A1

Curated causal relations that act on it:
- KATNB1 (Katanin p80 WD40 repeat-containing subunit B1) stabilizes KATNA1 by binding.
  Evidence (PMID 10751153; Homo sapiens, HeLa cell): In its active ATP-bound state, KATNA1 forms hexameric rings capable of binding to and severing microtubule polymers. Typically, KATNA1 binding to KATNB1 enhances severing, likely due to KATNB1 increasing the stability of the KATNA1 hexamer
- DYRK2 (Dual specificity tyrosine-phosphorylation-regulated kinase 2) destabilizes KATNA1 by phosphorylation at Ser42 (QMNKYLYsVKDTYLQ), Ser109 (VPVERRPsPGPRKRQ), Thr133 (HGNRPSTtVRVHRSS).
  Evidence (PMID 19287380; Homo sapiens, HEK-293 cell): DYRK2 mediated phosphorylation is required for Katanin p60 degradation. Serine 42, serine 109 and threonine 133 are likely to be the major DYRK2 phosphorylation sites as single mutations for these sites showed reduced phosphorylation by DYRK2 and the triple mutant showed almost no DYRK2 mediated phosphorylation (Fig. 5d).
- EDVP (complex: UBR5, DDB1, DCAF1) destabilizes KATNA1 by polyubiquitination.
  Evidence (PMID 19287380; Homo sapiens, HEK-293 cell): EDVP-DYRK2 complex regulates Katanin p60 ubiquitination. Katanin p60 was polyubiquitinated in the presence of the intact DYRK2-EDVP, but its ubiquitination was severely reduced by the depletion of DYRK2, EDD, DDB1 or VPRBP (Fig. 3d).